Calcium Chloride
Cavia porcellus, Comparative Toxicogenomics Database, MeSH D002122

Effects on cell and tissue processes:
- Calcium Chloride results in increased negative regulation of blood pressure, in Heart Atria (PMID 24862086)
- geraniol inhibits the reaction [Calcium Chloride results in increased negative regulation of blood pressure], in Heart Atria (PMID 24862086)
- [Calcium Chloride co-treated with Potassium Chloride] results in increased vasoconstriction, in Pulmonary Artery (PMID 16621637)
- Homocysteine promotes the reaction [[Calcium Chloride co-treated with Potassium Chloride] results in increased vasoconstriction], in Pulmonary Artery (PMID 16621637)
